Cristae formation

Organism: Homo sapiens
Source: Reactome R-HSA-8949613; GO: cristae formation (GO:0042407)

Cristae are invaginations of the inner mitochondrial membrane that extend into the matrix and are lined with cytochrome complexes and F1Fo ATP synthase complexes. Cristae increase the surface area of the inner membranes allowing greater numbers of respiratory complexes. Cristae are also believed to serve as "proton pockets" to generate localized regions of higher membrane potential. The steps in the biogenesis of cristae are not yet completely elucidated (reviewed in Zick et al. 2009) but the formation of the Mitochondrial Contact Site and Cristae Organizing System (MICOS, formerly also known as MINOS, reviewed in Rampelt et al. 2016, Kozjak-Pavlovic 2016, van der Laan et al. 2016) and localized concentrations of cardiolipin are known to define the inward curvature of the inner membrane at the bases of cristae. MICOS also links these regions of the inner membrane with complexes (the SAM complex and, in fungi, the TOM complex) embedded in the outer membrane. CHCHD3 (MIC19) and IMMT (MIC60) subunits of MICOS also interact with OPA1 at the inner membrane (Darshi et al. 2011, Glytsou et al. 2016).
Formation of dimers or oligomers of the F1Fo ATP synthase complex causes extreme curvature of the inner membrane at the apices of cristae (reviewed in Seelert and Dencher 2011, Habersetzer et al. 2013). Defects in either MICOS or F1Fo ATP synthase oligomerization produce abnormal mitochondrial morphologies.
PMID: 21679683, 27614134, 22664329, 27062547, 21081504, 27974214, 27245231, 18620004

Part of: Mitochondrial biogenesis

Steps (the source gives no order):

Step 1. Formation of MIB complex containing the MICOS complex causes curvature of mitochondrial inner membrane
Reaction: SAM complex [mitochondrial outer membrane] + CHCHD6 [mitochondrial inner membrane] + MIC13 (MICOS13) [mitochondrial inner membrane] + HSPA9(1-679) [mitochondrial intermembrane space] + TMEM11 [mitochondrial inner membrane] + APOO [mitochondrial inner membrane] + DNAJC11 [mitochondrial outer membrane] + MINOS1 (MICOS10) [mitochondrial inner membrane] + APOOL [mitochondrial inner membrane] + CHCHD3 [mitochondrial inner membrane] + IMMT [mitochondrial inner membrane] -> MIB [mitochondrial inner membrane]
Assembly of the MICOS complex on the inner mitochondrial membrane appears to cause curvature of the inner membrane into the matrix to form invaginations known as cristae (Guarani et al. 2015, Huynen et al. 2016). The order of steps by which the MICOS complex assembles is unknown, however the MICOS complex is known to contain two subcomplexes: the MIC60 subcomplex and the MIC10 subcomplex which may associate via CHCHD3 (MIC19, MINOS3) (Huynen et al. 2016, nomenclature of subunits in Pfanner et al. 2014). HSPA9 also associates with MIC10 (MINOS1) in the complex (Alkhaja et al. 2012). The oxidation state of MIC19 regulates assembly of the MICOS complex (Sakowska et al. 2015). QIL1 (MIC12, MIC13), which has a distant orthologue in yeast (Huynen et al. 2016), is required for assembly of MIC10, MIC26, and MIC27 into the MICOS complex but not for formation of the MIC60 subcomplex (Guarani et al. 2015, Anand et al. 2016, Zerbes et al. 2016). Mutations in QIL1 cause loss of MICOS complex assembly and cristae junction architecture (Guarani et al. 2016, Zeharia et al. 2016)
The MICOS complex associates with the SAM complex of the outer membrane to form the Mitochondrial Intermembrane space Bridging complex (MIB complex) that links the inner and outer membranes (Kozjak-Pavlovic et al. 2007, Xie et al. 2007, Ott et al. 2012, Ding et al. 2015, Huynen et al. 2016). Oligomerization of the MINOS1 (MIC10) subunit (Alkhaja et al. 2012) within the MIC10 subcomplex is responsible for the curvature of the inner membrane (inferred from yeast). Dimerization of the F1Fo ATP synthase occurs at the interior-most regions of the cristae to form the curvature there (inferred from yeast).
Where:
  SAM complex = complex of MTX1, SAMM50, MTX2
  MIB = complex of MICOS, SAM complex, HSPA9(1-679), TMEM11, DNAJC11
  MICOS = complex of CHCHD6, MIC13 (MICOS13), APOO, 3 MINOS1 (MICOS10), APOOL, CHCHD3, IMMT
PMID: 27623147, 26968360, 25997101, 17510655, 24687277, 25781180, 26530328, 27485409, 22114354, 27479602, 26477565, 25764979, 26416881, 22252321, 17624330

Step 2. F1Fo ATP synthase dimerizes
Reaction: 2 ATPase -> F1Fo ATP synthase dimer
Takes place in: mitochondrial inner membrane
At the inner mitochondrial membrane, an F1Fo ATP synthase complex binds another F1Fo ATP synthase complex to form a dimer that causes curvature of the inner mitochondrial membrane at internal regions of cristae (Habersetzer et al. 2013, inferred from bovine homologs in Strauss et al. 2008, Davies et al. 2011, Davies et al. 2012, inferred from yeast homologs in Arnold et al. 1998, Couoh-Cardel et al. 2010). The dimers are observed in rows along the highly curved apices of cristae (inferred from bovine homologs in Davies et al. 2014).
Where:
  ATPase = complex of ATPase CF(1), ATP5S tetramer, ATPase CF(0), ATP5PO
  ATPase CF(1) = complex of 3 ATP5F1B, ATP5F1E, ATP5F1C, ATP5F1D, 3 ATP5F1A
  ATP5S tetramer = complex of 4 DMAC2L
  ATPase CF(0) = complex of ATP5MF, 8 ATP synthase subunit c, ATP5PD, ATP5PB, ATP5PF, MT-ATP6, ATP5MG, ATP5MJ, ATP5MK, MT-ATP8, ATP5ME
  ATP synthase subunit c = any of ATP5MC1, ATP5MC2, ATP5MC3
  F1Fo ATP synthase dimer = complex of 2 ATPase
PMID: 22864911, 21836051, 25285856, 24098383, 20833715, 17121862, 18323778

Genes (33): APOO, APOOL, ATP5F1A, ATP5F1B, ATP5F1C, ATP5F1D, ATP5F1E, ATP5MC1, ATP5MC2, ATP5MC3, ATP5ME, ATP5MF, ATP5MG, ATP5MJ, ATP5MK, ATP5PB, ATP5PD, ATP5PF, ATP5PO, ATP6, ATP8, CHCHD3, CHCHD6, DMAC2L, DNAJC11, HSPA9, IMMT, MICOS10, MICOS13, MTX1, MTX2, SAMM50, TMEM11